Ortholog: bone morphogenetic protein receptor type-2
KEGG ortholog K04671
Symbol: BMPR2
EC: 2.7.11.30

Pathways:
  Cytokine-cytokine receptor interaction (map04060)
  TGF-beta signaling pathway (map04350)
  Axon guidance (map04360)
  Hippo signaling pathway (map04390)
  Signaling pathways regulating pluripotency of stem cells (map04550)
  MicroRNAs in cancer (map05206)
  Fluid shear stress and atherosclerosis (map05418)

Diseases:
  Primary pulmonary hypertension (H01619)
  Pulmonary arterial hypertension (H01621)
  Pulmonary veno-occlusive disease (H01866)

Functional classification:
  KEGG Orthology (KO) > Brite Hierarchies > Protein families: metabolism > Protein kinases
  Enzymes > 2. Transferases > 2.7  Transferring phosphorus-containing groups > 2.7.11  Protein-serine/threonine kinases > 2.7.11.30  receptor protein serine/threonine kinase
  Protein kinases > Receptor serine/threonine kinases (RSTK): TKL group > TGFBR2 family [OT]

Genes in model organisms:
  Homo sapiens (human): BMPR2
  Mus musculus (house mouse): Bmpr2
  Drosophila melanogaster (fruit fly): wit
  Rattus norvegicus (rat): Bmpr2
  Danio rerio (zebrafish): bmpr2b, bmpr2a

Cross-references:
  GO: 0016362

References:
  Liu F et al. Human type II receptor for bone morphogenic proteins (BMPs): extension of the two-kinase receptor model to the BMPs. Mol Cell Biol 15:3479-86 (1995) PMID:7791754
